A mathematical model

29. MAPK_slash_MAPKK_star__slash_MAPKKtyr_2: MAPK_slash_MAPKK_star__slash_MAPKKtyr_slash_MAPKKtyr_cplx [geometry] => MAPK_slash_MAPK_minus_tyr [geometry] + MAPK_slash_MAPKK_star_ [geometry]
   rate = k3 * MAPK_slash_MAPKK_star__slash_MAPKKtyr_slash_MAPKKtyr_cplx
   with k3 = 1.5e-13 litre second^-1
30. MAPK_slash_MAPKK_star__slash_MAPKKthr_1: MAPK_slash_MAPK_minus_tyr [geometry] + MAPK_slash_MAPKK_star_ [geometry] <=> MAPK_slash_MAPKK_star__slash_MAPKKthr_slash_MAPKKthr_cplx [geometry]
   rate = k1 * MAPK_slash_MAPK_minus_tyr * MAPK_slash_MAPKK_star_ - k2 * MAPK_slash_MAPKK_star__slash_MAPKKthr_slash_MAPKKthr_cplx
   with k1 = 1.62e-11 litre^2 10^-6 mole^-1 second^-1, k2 = 6e-13 litre second^-1
   Rate consts same as for MAPKKtyr.
31. MAPK_slash_MAPKK_star__slash_MAPKKthr_2: MAPK_slash_MAPKK_star__slash_MAPKKthr_slash_MAPKKthr_cplx [geometry] => MAPK_star_ [geometry] + MAPK_slash_MAPKK_star_ [geometry]
   rate = k3 * MAPK_slash_MAPKK_star__slash_MAPKKthr_slash_MAPKKthr_cplx
   with k3 = 1.5e-13 litre second^-1
32. MAPK_slash_Raf_minus_GTP_minus_Ras_star__slash_Raf_minus_GTP_minus_Ras_star__dot_1_1: MAPK_slash_MAPKK [geometry] + MAPK_slash_Raf_minus_GTP_minus_Ras_star_ [geometry] <=> MAPK_slash_Raf_minus_GTP_minus_Ras_star__slash_Raf_minus_GTP_minus_Ras_star__dot_1_slash_Raf_minus_GTP_minus_Ras_star__dot_1_cplx [geometry]
   rate = k1 * MAPK_slash_MAPKK * MAPK_slash_Raf_minus_GTP_minus_Ras_star_ - k2 * MAPK_slash_Raf_minus_GTP_minus_Ras_star__slash_Raf_minus_GTP_minus_Ras_star__dot_1_slash_Raf_minus_GTP_minus_Ras_star__dot_1_cplx
   with k1 = 3.3e-12 litre^2 10^-6 mole^-1 second^-1, k2 = 4.2e-13 litre second^-1
   Kinetics are the same as for the craf-1* activity, ie., k1=1.1e-6, k2=.42, k3 =0.105 These are based on Force et al PNAS USA 91 1270-1274 1994. These parms cannot reach the observed 4X stim of MAPK. So lets increase the affinity, ie, raise k1 10X to 1.1e-5 Lets take it back down to where it was. Back up to 5X: 5.5e-6
33. MAPK_slash_Raf_minus_GTP_minus_Ras_star__slash_Raf_minus_GTP_minus_Ras_star__dot_1_2: MAPK_slash_Raf_minus_GTP_minus_Ras_star__slash_Raf_minus_GTP_minus_Ras_star__dot_1_slash_Raf_minus_GTP_minus_Ras_star__dot_1_cplx [geometry] => MAPK_slash_MAPKK_minus_ser [geometry] + MAPK_slash_Raf_minus_GTP_minus_Ras_star_ [geometry]
   rate = k3 * MAPK_slash_Raf_minus_GTP_minus_Ras_star__slash_Raf_minus_GTP_minus_Ras_star__dot_1_slash_Raf_minus_GTP_minus_Ras_star__dot_1_cplx
   with k3 = 1.05e-13 litre second^-1
34. MAPK_slash_Raf_minus_GTP_minus_Ras_star__slash_Raf_minus_GTP_minus_Ras_star__dot_2_1: MAPK_slash_MAPKK_minus_ser [geometry] + MAPK_slash_Raf_minus_GTP_minus_Ras_star_ [geometry] <=> MAPK_slash_Raf_minus_GTP_minus_Ras_star__slash_Raf_minus_GTP_minus_Ras_star__dot_2_slash_Raf_minus_GTP_minus_Ras_star__dot_2_cplx [geometry]
   rate = k1 * MAPK_slash_MAPKK_minus_ser * MAPK_slash_Raf_minus_GTP_minus_Ras_star_ - k2 * MAPK_slash_Raf_minus_GTP_minus_Ras_star__slash_Raf_minus_GTP_minus_Ras_star__dot_2_slash_Raf_minus_GTP_minus_Ras_star__dot_2_cplx
   with k1 = 3.3e-12 litre^2 10^-6 mole^-1 second^-1, k2 = 4.2e-13 litre second^-1
   Same kinetics as other c-raf activated forms. See Force et al PNAS 91 1270-1274 1994. k1 = 1.1e-6, k2 = .42, k3 = 1.05 raise k1 to 5.5e-6
35. MAPK_slash_Raf_minus_GTP_minus_Ras_star__slash_Raf_minus_GTP_minus_Ras_star__dot_2_2: MAPK_slash_Raf_minus_GTP_minus_Ras_star__slash_Raf_minus_GTP_minus_Ras_star__dot_2_slash_Raf_minus_GTP_minus_Ras_star__dot_2_cplx [geometry] => MAPK_slash_MAPKK_star_ [geometry] + MAPK_slash_Raf_minus_GTP_minus_Ras_star_ [geometry]
   rate = k3 * MAPK_slash_Raf_minus_GTP_minus_Ras_star__slash_Raf_minus_GTP_minus_Ras_star__dot_2_slash_Raf_minus_GTP_minus_Ras_star__dot_2_cplx
   with k3 = 1.05e-13 litre second^-1
36. MAPK_star__slash_MAPK_star__minus_feedback_1: MAPK_slash_craf_minus_1_star_ [geometry] + MAPK_star_ [geometry] <=> MAPK_star__slash_MAPK_star__minus_feedback_slash_MAPK_star__minus_feedback_cplx [geometry]
   rate = k1 * MAPK_slash_craf_minus_1_star_ * MAPK_star_ - k2 * MAPK_star__slash_MAPK_star__minus_feedback_slash_MAPK_star__minus_feedback_cplx
   with k1 = 1.95e-12 litre^2 10^-6 mole^-1 second^-1, k2 = 4e-11 litre second^-1
   Ueki et al JBC 269(22):15756-15761 show the presence of this step, but not the rate consts, which are derived from Sanghera et al JBC 265(1):52-57, 1990, see the deriv in the MAPK* notes.
37. MAPK_star__slash_MAPK_star__minus_feedback_2: MAPK_star__slash_MAPK_star__minus_feedback_slash_MAPK_star__minus_feedback_cplx [geometry] => MAPK_slash_craf_minus_1_star__star_ [geometry] + MAPK_star_ [geometry]
   rate = k3 * MAPK_star__slash_MAPK_star__minus_feedback_slash_MAPK_star__minus_feedback_cplx
   with k3 = 1e-11 litre second^-1
38. MAPK_star__slash_MAPK_star__1: PLA2_slash_PLA2_minus_cytosolic [geometry] + MAPK_star_ [geometry] <=> MAPK_star__slash_MAPK_star__slash_MAPK_star__cplx [geometry]
   rate = k1 * PLA2_slash_PLA2_minus_cytosolic * MAPK_star_ - k2 * MAPK_star__slash_MAPK_star__slash_MAPK_star__cplx
   with k1 = 3.9e-12 litre^2 10^-6 mole^-1 second^-1, k2 = 8e-11 litre second^-1
   Km = 25uM @ 50 uM ATP and 1mg/ml MBP (huge XS of substrate) Vmax = 4124 pmol/min/ml at a conc of 125 pmol/ml of enz, so: k3 = .5/sec (rate limiting) k1 = (k2 + k3)/Km = (.5 + 0)/(25*6e5) = 2e-8 (#/cell)^-1 #s from Sanghera et al JBC 265 pp 52 , 1990. From Nemenoff et al JBC 268(3):1960-1964 - using Sanghera\'s 1e-4 ratio of MAPK to protein, we get k3 = 7/sec from 1000 pmol/min/mg fig 5
39. MAPK_star__slash_MAPK_star__2: MAPK_star__slash_MAPK_star__slash_MAPK_star__cplx [geometry] => PLA2_slash_PLA2_star_ [geometry] + MAPK_star_ [geometry]
   rate = k3 * MAPK_star__slash_MAPK_star__slash_MAPK_star__cplx
   with k3 = 2e-11 litre second^-1
40. MKP_minus_1_slash_MKP1_minus_tyr_minus_deph_1: MAPK_slash_MAPK_minus_tyr [geometry] + MKP_minus_1 [geometry] <=> MKP_minus_1_slash_MKP1_minus_tyr_minus_deph_slash_MKP1_minus_tyr_minus_deph_cplx [geometry]
   rate = k1 * MAPK_slash_MAPK_minus_tyr * MKP_minus_1 - k2 * MKP_minus_1_slash_MKP1_minus_tyr_minus_deph_slash_MKP1_minus_tyr_minus_deph_cplx
   with k1 = 7.5e-11 litre^2 10^-6 mole^-1 second^-1, k2 = 4e-12 litre second^-1
   The original kinetics have been modified to obey the k2 = 4 * k3 rule, while keeping kcat and Km fixed. As noted in the NOTES, the only constraining data point is the time course of MAPK dephosphorylation, which this model satisfies. It would be nice to have more accurate estimates of rate consts and MKP-1 levels from the literature. Effective Km : 67 nM kcat = 1.43 umol/min/mg
41. MKP_minus_1_slash_MKP1_minus_tyr_minus_deph_2: MKP_minus_1_slash_MKP1_minus_tyr_minus_deph_slash_MKP1_minus_tyr_minus_deph_cplx [geometry] => MAPK_slash_MAPK [geometry] + MKP_minus_1 [geometry]
   rate = k3 * MKP_minus_1_slash_MKP1_minus_tyr_minus_deph_slash_MKP1_minus_tyr_minus_deph_cplx
   with k3 = 1e-12 litre second^-1
42. MKP_minus_1_slash_MKP1_minus_thr_minus_deph_1: MAPK_star_ [geometry] + MKP_minus_1 [geometry] <=> MKP_minus_1_slash_MKP1_minus_thr_minus_deph_slash_MKP1_minus_thr_minus_deph_cplx [geometry]
   rate = k1 * MAPK_star_ * MKP_minus_1 - k2 * MKP_minus_1_slash_MKP1_minus_thr_minus_deph_slash_MKP1_minus_thr_minus_deph_cplx
   with k1 = 7.5e-11 litre^2 10^-6 mole^-1 second^-1, k2 = 4e-12 litre second^-1
   See MKP1-tyr-deph
43. MKP_minus_1_slash_MKP1_minus_thr_minus_deph_2: MKP_minus_1_slash_MKP1_minus_thr_minus_deph_slash_MKP1_minus_thr_minus_deph_cplx [geometry] => MAPK_slash_MAPK_minus_tyr [geometry] + MKP_minus_1 [geometry]
   rate = k3 * MKP_minus_1_slash_MKP1_minus_thr_minus_deph_slash_MKP1_minus_thr_minus_deph_cplx
   with k3 = 1e-12 litre second^-1
44. PPhosphatase2A_slash_craf_minus_deph_1: MAPK_slash_craf_minus_1_star_ [geometry] + PPhosphatase2A [geometry] <=> PPhosphatase2A_slash_craf_minus_deph_slash_craf_minus_deph_cplx [geometry]
   rate = k1 * MAPK_slash_craf_minus_1_star_ * PPhosphatase2A - k2 * PPhosphatase2A_slash_craf_minus_deph_slash_craf_minus_deph_cplx
   with k1 = 1.98e-12 litre^2 10^-6 mole^-1 second^-1, k2 = 2.5e-11 litre second^-1
   See parent PPhosphatase2A for parms
45. PPhosphatase2A_slash_craf_minus_deph_2: PPhosphatase2A_slash_craf_minus_deph_slash_craf_minus_deph_cplx [geometry] => MAPK_slash_craf_minus_1 [geometry] + PPhosphatase2A [geometry]
   rate = k3 * PPhosphatase2A_slash_craf_minus_deph_slash_craf_minus_deph_cplx
   with k3 = 6e-12 litre second^-1
46. PPhosphatase2A_slash_MAPKK_minus_deph_1: MAPK_slash_MAPKK_star_ [geometry] + PPhosphatase2A [geometry] <=> PPhosphatase2A_slash_MAPKK_minus_deph_slash_MAPKK_minus_deph_cplx [geometry]
   rate = k1 * MAPK_slash_MAPKK_star_ * PPhosphatase2A - k2 * PPhosphatase2A_slash_MAPKK_minus_deph_slash_MAPKK_minus_deph_cplx
   with k1 = 1.98e-12 litre^2 10^-6 mole^-1 second^-1, k2 = 2.5e-11 litre second^-1
   See: Kyriakis et al Nature 358 pp 417-421 1992 Ahn et al Curr Op Cell Biol 4:992-999 1992 for this pathway. See parent PPhosphatase2A for parms.
47. PPhosphatase2A_slash_MAPKK_minus_deph_2: PPhosphatase2A_slash_MAPKK_minus_deph_slash_MAPKK_minus_deph_cplx [geometry] => MAPK_slash_MAPKK_minus_ser [geometry] + PPhosphatase2A [geometry]
   rate = k3 * PPhosphatase2A_slash_MAPKK_minus_deph_slash_MAPKK_minus_deph_cplx
   with k3 = 6e-12 litre second^-1
48. PPhosphatase2A_slash_MAPKK_minus_deph_minus_ser_1: MAPK_slash_MAPKK_minus_ser [geometry] + PPhosphatase2A [geometry] <=> PPhosphatase2A_slash_MAPKK_minus_deph_minus_ser_slash_MAPKK_minus_deph_minus_ser_cplx [geometry]
   rate = k1 * MAPK_slash_MAPKK_minus_ser * PPhosphatase2A - k2 * PPhosphatase2A_slash_MAPKK_minus_deph_minus_ser_slash_MAPKK_minus_deph_minus_ser_cplx
   with k1 = 1.98e-12 litre^2 10^-6 mole^-1 second^-1, k2 = 2.5e-11 litre second^-1
49. PPhosphatase2A_slash_MAPKK_minus_deph_minus_ser_2: PPhosphatase2A_slash_MAPKK_minus_deph_minus_ser_slash_MAPKK_minus_deph_minus_ser_cplx [geometry] => MAPK_slash_MAPKK [geometry] + PPhosphatase2A [geometry]
   rate = k3 * PPhosphatase2A_slash_MAPKK_minus_deph_minus_ser_slash_MAPKK_minus_deph_minus_ser_cplx
   with k3 = 6e-12 litre second^-1
50. PPhosphatase2A_slash_craf_star__star__minus_deph_1: MAPK_slash_craf_minus_1_star__star_ [geometry] + PPhosphatase2A [geometry] <=> PPhosphatase2A_slash_craf_star__star__minus_deph_slash_craf_star__star__minus_deph_cplx [geometry]
   rate = k1 * MAPK_slash_craf_minus_1_star__star_ * PPhosphatase2A - k2 * PPhosphatase2A_slash_craf_star__star__minus_deph_slash_craf_star__star__minus_deph_cplx
   with k1 = 1.98e-12 litre^2 10^-6 mole^-1 second^-1, k2 = 2.5e-11 litre second^-1
   Ueki et al JBC 269(22) pp 15756-15761 1994 show hyperphosphorylation of craf, so this is there to dephosphorylate it. Identity of phosphatase is not known to me, but it may be PP2A like the rest, so I have made it so.
51. PPhosphatase2A_slash_craf_star__star__minus_deph_2: PPhosphatase2A_slash_craf_star__star__minus_deph_slash_craf_star__star__minus_deph_cplx [geometry] => MAPK_slash_craf_minus_1_star_ [geometry] + PPhosphatase2A [geometry]
   rate = k3 * PPhosphatase2A_slash_craf_star__star__minus_deph_slash_craf_star__star__minus_deph_cplx
   with k3 = 6e-12 litre second^-1
52. PLA2_slash_PLA2_minus_Ca_star__slash_kenz_1: PLA2_slash_APC [geometry] + PLA2_slash_PLA2_minus_Ca_star_ [geometry] <=> PLA2_slash_PLA2_minus_Ca_star__slash_kenz_slash_kenz_cplx [geometry]
   rate = k1 * PLA2_slash_APC * PLA2_slash_PLA2_minus_Ca_star_ - k2 * PLA2_slash_PLA2_minus_Ca_star__slash_kenz_slash_kenz_cplx
   with k1 = 1.35e-12 litre^2 10^-6 mole^-1 second^-1, k2 = 2.16e-11 litre second^-1
   10 x raise oct22 12 x oct 24, set k2 = 4 * k3
53. PLA2_slash_PLA2_minus_Ca_star__slash_kenz_2: PLA2_slash_PLA2_minus_Ca_star__slash_kenz_slash_kenz_cplx [geometry] => AA [geometry] + PLA2_slash_PLA2_minus_Ca_star_ [geometry]
   rate = k3 * PLA2_slash_PLA2_minus_Ca_star__slash_kenz_slash_kenz_cplx
   with k3 = 5.4e-12 litre second^-1
54. PLA2_slash_PIP2_minus_PLA2_star__slash_kenz_1: PLA2_slash_APC [geometry] + PLA2_slash_PIP2_minus_PLA2_star_ [geometry] <=> PLA2_slash_PIP2_minus_PLA2_star__slash_kenz_slash_kenz_cplx [geometry]
   rate = k1 * PLA2_slash_APC * PLA2_slash_PIP2_minus_PLA2_star_ - k2 * PLA2_slash_PIP2_minus_PLA2_star__slash_kenz_slash_kenz_cplx
   with k1 = 2.76e-12 litre^2 10^-6 mole^-1 second^-1, k2 = 4.416e-11 litre second^-1
   10 X raise oct 22 12 X further raise oct 24 to allow for correct conc of enzyme
55. PLA2_slash_PIP2_minus_PLA2_star__slash_kenz_2: PLA2_slash_PIP2_minus_PLA2_star__slash_kenz_slash_kenz_cplx [geometry] => AA [geometry] + PLA2_slash_PIP2_minus_PLA2_star_ [geometry]
   rate = k3 * PLA2_slash_PIP2_minus_PLA2_star__slash_kenz_slash_kenz_cplx
   with k3 = 1.104e-11 litre second^-1
56. PLA2_slash_PIP2_minus_Ca_minus_PLA2_star__slash_kenz_1: PLA2_slash_APC [geometry] + PLA2_slash_PIP2_minus_Ca_minus_PLA2_star_ [geometry] <=> PLA2_slash_PIP2_minus_Ca_minus_PLA2_star__slash_kenz_slash_kenz_cplx [geometry]
   rate = k1 * PLA2_slash_APC * PLA2_slash_PIP2_minus_Ca_minus_PLA2_star_ - k2 * PLA2_slash_PIP2_minus_Ca_minus_PLA2_star__slash_kenz_slash_kenz_cplx
   with k1 = 9e-12 litre^2 10^-6 mole^-1 second^-1, k2 = 1.44e-10 litre second^-1
   10 x raise oct 22 12 x and rescale for k2 = 4 * k3 convention oct 24 Increase further to get the match to expt, which was spoilt due to large accumulation of PLA2 in the enzyme complexed forms. Lets raise k3, leaving the others at k1 = 1.5e-5 and k2 = 144 since they are large already.
57. PLA2_slash_PIP2_minus_Ca_minus_PLA2_star__slash_kenz_2: PLA2_slash_PIP2_minus_Ca_minus_PLA2_star__slash_kenz_slash_kenz_cplx [geometry] => AA [geometry] + PLA2_slash_PIP2_minus_Ca_minus_PLA2_star_ [geometry]
   rate = k3 * PLA2_slash_PIP2_minus_Ca_minus_PLA2_star__slash_kenz_slash_kenz_cplx
   with k3 = 3.6e-11 litre second^-1
58. PLA2_slash_DAG_minus_Ca_minus_PLA2_star__slash_kenz_1: PLA2_slash_APC [geometry] + PLA2_slash_DAG_minus_Ca_minus_PLA2_star_ [geometry] <=> PLA2_slash_DAG_minus_Ca_minus_PLA2_star__slash_kenz_slash_kenz_cplx [geometry]
   rate = k1 * PLA2_slash_APC * PLA2_slash_DAG_minus_Ca_minus_PLA2_star_ - k2 * PLA2_slash_DAG_minus_Ca_minus_PLA2_star__slash_kenz_slash_kenz_cplx
   with k1 = 1.5e-11 litre^2 10^-6 mole^-1 second^-1, k2 = 2.4e-10 litre second^-1
   10 X raise oct 22 12 X raise oct 24 + conversion to k2 =4 * k3
59. PLA2_slash_DAG_minus_Ca_minus_PLA2_star__slash_kenz_2: PLA2_slash_DAG_minus_Ca_minus_PLA2_star__slash_kenz_slash_kenz_cplx [geometry] => AA [geometry] + PLA2_slash_DAG_minus_Ca_minus_PLA2_star_ [geometry]
   rate = k3 * PLA2_slash_DAG_minus_Ca_minus_PLA2_star__slash_kenz_slash_kenz_cplx
   with k3 = 6e-11 litre second^-1
60. PLA2_slash_PLA2_star__minus_Ca_slash_kenz_1: PLA2_slash_APC [geometry] + PLA2_slash_PLA2_star__minus_Ca [geometry] <=> PLA2_slash_PLA2_star__minus_Ca_slash_kenz_slash_kenz_cplx [geometry]
   rate = k1 * PLA2_slash_APC * PLA2_slash_PLA2_star__minus_Ca - k2 * PLA2_slash_PLA2_star__minus_Ca_slash_kenz_slash_kenz_cplx
   with k1 = 3e-11 litre^2 10^-6 mole^-1 second^-1, k2 = 4.8e-10 litre second^-1
   This form should be 3 to 6 times as fast as the Ca-only form. I have scaled by 4x which seems to give a 5x rise. 10x raise Oct 22 12 x oct 24, changed k2 = 4 * k3
61. PLA2_slash_PLA2_star__minus_Ca_slash_kenz_2: PLA2_slash_PLA2_star__minus_Ca_slash_kenz_slash_kenz_cplx [geometry] => AA [geometry] + PLA2_slash_PLA2_star__minus_Ca [geometry]
   rate = k3 * PLA2_slash_PLA2_star__minus_Ca_slash_kenz_slash_kenz_cplx
   with k3 = 1.2e-10 litre second^-1
62. Ras_slash_GEF_star__slash_GEF_star__minus_act_minus_ras_1: Ras_slash_GDP_minus_Ras [geometry] + Ras_slash_GEF_star_ [geometry] <=> Ras_slash_GEF_star__slash_GEF_star__minus_act_minus_ras_slash_GEF_star__minus_act_minus_ras_cplx [geometry]
   rate = k1 * Ras_slash_GDP_minus_Ras * Ras_slash_GEF_star_ - k2 * Ras_slash_GEF_star__slash_GEF_star__minus_act_minus_ras_slash_GEF_star__minus_act_minus_ras_cplx
   with k1 = 1.98e-13 litre^2 10^-6 mole^-1 second^-1, k2 = 8e-14 litre second^-1
   Kinetics same as GEF-bg-act-ras
63. Ras_slash_GEF_star__slash_GEF_star__minus_act_minus_ras_2: Ras_slash_GEF_star__slash_GEF_star__minus_act_minus_ras_slash_GEF_star__minus_act_minus_ras_cplx [geometry] => Ras_slash_GTP_minus_Ras [geometry] + Ras_slash_GEF_star_ [geometry]
   rate = k3 * Ras_slash_GEF_star__slash_GEF_star__minus_act_minus_ras_slash_GEF_star__minus_act_minus_ras_cplx
   with k3 = 2e-14 litre second^-1
64. Ras_slash_GAP_slash_GAP_minus_inact_minus_ras_1: Ras_slash_GTP_minus_Ras [geometry] + Ras_slash_GAP [geometry] <=> Ras_slash_GAP_slash_GAP_minus_inact_minus_ras_slash_GAP_minus_inact_minus_ras_cplx [geometry]
   rate = k1 * Ras_slash_GTP_minus_Ras * Ras_slash_GAP - k2 * Ras_slash_GAP_slash_GAP_minus_inact_minus_ras_slash_GAP_minus_inact_minus_ras_cplx
   with k1 = 9.996e-10 litre^2 10^-6 mole^-1 second^-1, k2 = 1e-09 litre second^-1
   From Eccleston et al JBC 268(36)pp27012-19 get Kd < 2uM, kcat - 10/sec From Martin et al Cell 63 843-849 1990 get Kd ~ 250 nM, kcat = 20/min I will go with the Eccleston figures as there are good error bars (10%). In general the values are reasonably close. k1 = 1.666e-3/sec, k2 = 1000/sec, k3 = 10/sec (note k3 is rate-limiting)
65. Ras_slash_GAP_slash_GAP_minus_inact_minus_ras_2: Ras_slash_GAP_slash_GAP_minus_inact_minus_ras_slash_GAP_minus_inact_minus_ras_cplx [geometry] => Ras_slash_GDP_minus_Ras [geometry] + Ras_slash_GAP [geometry]
   rate = k3 * Ras_slash_GAP_slash_GAP_minus_inact_minus_ras_slash_GAP_minus_inact_minus_ras_cplx
   with k3 = 1e-11 litre second^-1

Rules and equations
- PKC_minus_active = PKC_slash_PKC_minus_DAG_minus_AA_star_ + PKC_slash_PKC_minus_Ca_minus_memb_star_ + PKC_slash_PKC_minus_Ca_minus_AA_star_ + PKC_slash_PKC_minus_DAG_minus_memb_star_ + PKC_slash_PKC_minus_basal_star_ + PKC_slash_PKC_minus_AA_star_ - (PKC_minus_active_slash_PKC_minus_act_minus_raf_slash_PKC_minus_act_minus_raf_cplx + PKC_minus_active_slash_PKC_minus_inact_minus_GAP_slash_PKC_minus_inact_minus_GAP_cplx + PKC_minus_active_slash_PKC_minus_act_minus_GEF_slash_PKC_minus_act_minus_GEF_cplx)

This is Bhalla1999_3d_fold_model (BioModels MODEL9071122126).

Publication: PMID 9888852 (part 2 of 2)